Cycloxydim: biotransformation pathway (enviPath, EAWAG-SOIL)

The route of degradation of cycloxydim in soil under dark aerobic conditions at 20 ± 2ºC or 22 ± 2ºC was investigated in three studies. A total of six soils were investigated covering a range of pH (5.4 – 7.5) and organic carbon (0.52 % - 3.5 %). In the first two conducted metabolism studies it was not possible to seperate the peaks in each cluster and therefore a third study was conducted to investigate the metabolism of cycloxydim. The data on the parent were considered as valid and were used as further information. The aerobic metabolism studies showed that cycloxydim was oxidized at the sulfur atom immediately after application to the soil. The predominant metabolite is the corresponding sulfoxide BH 517-TSO, which occurs with a maximum of 90.4 % AR 1 day after application. BH 517-TSO degrades to a certain extent to the oxidation product BH 517-TSO2 (max. 9.5 % AR after 14 days). The active substance and these two metabolites contain the ethoxyimino group. This ethoxyimino group includes a C=N double bond where an E/Z isomerization occurs frequently and easily. It was shown by dynamic NMR studies that the ratio of the isomers depends on the physical state of the compound and the polarity of the solvents. In acidic solution in polar protic solvents, the E form isomerizes to the Z form until equilibrium is reached after several hours. In alkaline solution, no E/Z isomerization was observed. It was not possible to isolate the Z isomer as it seems to be on a higher energy level. Therefore, all tests were started with the E isomer from the solid state or in formulation. This approach seems to be appropriate as the tests mirrors the environmental conditions. For this reason all calculations were carried out with the sum of both isomers. Six additional metabolites were formed under aerobic soil conditions. All these metabolites, BH 517-T1S (max. 0.7 % AR), BH 517-T1SO (max. 4.2 % AR after 7 days), BH 517-T1SO2 (max. 2.6 after 60 days), BH 517-T2S (max. 0.3 % AR at day 0), BH 517- T2SO (max. 8.1 % AR after 30 days) and BH 517-T2SO2 (max. 9.9 % AR after 90 days) were formed in amounts < 10 % AR. The final product of degradation was CO2 which was formed in amounts up to 40-60 % AR in the investigated soils. Only moderate amounts of soil bound residues were formed; not more than 30% of the applied radioactivity was found to be non-extractable.